The Conductive Copper Hollow Fiber (Cu-HF) Family (TC 1.D.108)
============================================================

Transporter Classification Database family. Class 1: Channels/Pores; subclass 1.D: Non-Ribosomally Synthesized Channels.

The Conductive Copper Hollow Fiber (Cu-HF) Family Membrane bioreactors (MBRs) with polymeric/ceramic microfiltration (MF) membranes are commonly used for wastewater treatment, but membrane biofouling often results in a dramatically-reduced service life of MF membranes, limiting the application of this technology. Cu hollow fiber membranes (Cu-HFMs) with low resistivity and anti-biofouling properties achieved the bimodal pore size distribution of ~1 mum and a porosity of 46%, which enabled high N2 permeance and pure water flux. The Cu-HFMs were further applied as the conductive cathodes, as well as MF membranes, in the electrochemical membrane bioreactor system that was enriched with domestic wastewater at an applied voltage of 0.9 V. Excellent permeate quality was achieved after Cu-HFM filtration, with relatively stable transmembrane pressure and low Cu2+ dissolvability (<25 mug/L). Anti-biofouling over time was demonstrated (Liu et al. 2018).